# thiamine-diphosphate kinase
EC 2.7.4.15
Class: Transferases > Transferring phosphorus-containing groups > Phosphotransferases with a phosphate group as acceptor
Systematic name: ATP:thiamine-diphosphate phosphotransferase
Also called: ATP:thiamin-diphosphate phosphotransferase; TDP kinase; thiamin diphosphate kinase; thiamin diphosphate phosphotransferase; thiamin pyrophosphate kinase; thiamine diphosphate kinase; protein bound thiamin diphosphate:ATP phosphoryltransferase

[Reaction]
  ATP + thiamine diphosphate = ADP + thiamine triphosphate

[Reactions in KEGG]
  ATP + Thiamin diphosphate <=> ADP + Thiamin triphosphate (R00616)

[Substrates]
  ATP; thiamine diphosphate

[Products]
  ADP; thiamine triphosphate

[Pathways]
  Thiamine metabolism (map00730)
  Metabolic pathways (map01100)

[History]
  EC 2.7.4.15 created 1972

[References]
  Itokawa Y and Cooper JR. The enzymatic synthesis of triphosphothiamin. Biochim Biophys Acta 158:180-2 (1968) PMID:5661031
  Kikuchi M and Ikawa T. Presence of an enzyme mediating transfer of phosphate from thiamine triphosphate to ADP in germinating maize. Bot Mag (Tokyo) 97:193-205 (1984)
